Organism: Homo sapiens

Regulation collected from pathway and interaction resources:
- Binding partners, no direction known: AP1G1 [HuRI, IntAct; PMID 25416956, 32296183]; BAG6 [HPRD, SPIKE; PMID 14667819, 16713569]; ERCC1 [HINT, HPRD, IntAct, SPIKE; PMID 25910212, 16189514, 25416956]; RAD23A [HPRD, SPIKE; PMID 16189514, 16713569]; UBC [BioGRID, HINT, InnateDB; PMID 16731964, 19285159, 28190767, 30659753, 31699778]; VBP1 [HINT, HuRI, IntAct; PMID 33961781, 25416956, 32296183]

Intercellular roles and location: intracellular

Target: UBL7
Identifier: Q96S82
Protein name: Ubiquitin-like protein 7